Reaction: diphosphate (MNXM11) + delta-2-carene (MNXM9350) = neryl diphosphate (MNXM1580)
Mass and charge balanced.
Compounds:
- diphosphate (MNXM11; chebi:33019), HO7P2, charge -3, SMILES [H]OP(=O)([O-])OP(=O)([O-])[O-]
- delta-2-carene (MNXM9350; chebi:192814), C10H16, charge 0, SMILES CC1=C[C@H]2[C@@H](CC1)C2(C)C
- neryl diphosphate (MNXM1580; chebi:57665), C10H17O7P2, charge -3, SMILES CC(C)=CCC/C(C)=C\COP(=O)([O-])OP(=O)([O-])[O-]

The same reaction in each source database:
- MetaCyc: neryl diphosphate => (+)-2-carene + diphosphate
- ModelSEED: Neryl diphosphate = PPi + H+ + (+)-2-carene

Names: RXN-11282.c

Source identifiers: MetaCyc RXN-11282, ModelSEED rxn21605
MetaNetX MNXR116829
